A drug

Properties
- Formula: C16H13N3O3
- Exact mass: 295.0957
- Mol weight: 295.29

Efficacy
- Sedative-hypnotic

Pathways of the targets
- Neuroactive ligand-receptor interaction (hsa04080)
- GABAergic synapse (hsa04727)

Class
- Neuropsychiatric agent
- DG01835  Benzodiazepine sedative-hypnotics
- DG01567  GABA-A receptor agonist

Name of this drug: Nimetazepam (JAN/INN)
KEGG drug D01593
Also called: Erimin (TN)

Classification
- Anatomical Therapeutic Chemical (ATC) classification > N NERVOUS SYSTEM > N05 PSYCHOLEPTICS > N05C HYPNOTICS AND SEDATIVES > N05CD Benzodiazepine derivatives > N05CD15 Nimetazepam
- Drug groups > Neuropsychiatric agent > DG01835  Benzodiazepine sedative-hypnotics
- Drug groups > Neuropsychiatric agent > DG01567  GABA-A receptor agonist
- Target-based classification of drugs > Ion channels > Ligand-gated ion channels > GABA (ionotropic) > GABR
- Narcotics and psychotropics in Japan [br08308.html] > Psychotropics by Cabinet order Article 3 (78 substances)

Comment
- Benzodiazepine derivative
- ATC code: N05CD15

Cross-references
- CAS: 2011-67-8
- PubChem: 7848656
- ChEBI: 31912
- LigandBox: D01593
- NIKKAJI: J4.431H
